Pathway figure: Downstream targets of p38 MAPK
Paper: Role of p38 MAP Kinase Signal Transduction in Solid Tumors. Hari K. Koul, et al. Genes Cancer. 2013 Sep;4(9-10):342-359. PMC3863344, F2
Candidate Homo sapiens genes, from OCR of the figure and alias matching: PAX6, MAX, MYC, ELK1, ETS1, STAT1, RARA, HMGN1

Caption: Schematic diagram of the downstream targets of p38 MAPK. Activated p38 MAPK regulates downstream targets including several kinases and transcription factors. These kinases include PRAK (p38-related/activated protein kinase), MSK1/2 (mitogen- and stress-activated protein kinase-1/2), and MK2 (MAPK-activated protein kinase 2). Some important transcription factors phosphorylated by p38 MAPK include tumor suppressor protein p53, CHOP (C/EBP-homologous protein), STAT1 (signal transducers and activators of transcription-1), CREB (cAMP response element-binding protein), NF-κB, Max/Myc complexes, and so on. Other substrates of the p38 signaling pathway include Pax6, Elk-1, MEF2, ATF-2, Hsp 25 and 27, ETS1, MK3, RARα, HMGN1, Histone H3, ER81, Activator Protein 1 (AP-1), and ATF1 for regulation of gene expression, affecting cell motility, transcription, and chromatin remodeling.
